Reaction: H+ + NADPH + O2 + Naphthalene <-> H2O + NADP+ + (1S,2R)-Naphthalene 1,2-oxide (SABIO-RK)